2-methylanthracene
Mus musculus, Comparative Toxicogenomics Database, MeSH C051247

Effects on cell and tissue processes:
- 2-methylanthracene results in decreased gap junction channel activity, in Leydig Cells (PMID 30668803)
